Ncdn (MGI:MGI:1347351)
GO-CAM causal activity model. Organism: Mus musculus.

Annotated activities:
- Ncdn acts causally upstream of or within bone resorption [PMID 10231559]